Grpel2 (MGI:MGI:1334416)
GO-CAM causal activity model. Organism: Mus musculus.

Annotated activities:
- Grpel2 has adenyl-nucleotide exchange factor activity [direct assay: PMID 9694873]
Other statements:
- Grpel2 (located in mitochondrial inner membrane) [high throughput direct assay: PMID 12865426]
- Grpel2 (located in mitochondrion (part of brain)) [high throughput direct assay: PMID 14651853]
- Grpel2 (located in mitochondrion (part of liver)) [high throughput direct assay: PMID 14651853]
- Grpel2 (located in mitochondrion (part of metanephros)) [high throughput direct assay: PMID 14651853]
- Grpel2 (located in mitochondrion) [high throughput direct assay: PMID 18614015]